Compound: L-Fructose
KEGG compound C01719
Also called: L-arabino-Hexulose

[Properties]
* Formula: C6H12O6
* Exact mass: 180.0634
* Mol weight: 180.16

[Reactions]
* L-Glucitol + NAD+ <=> L-Fructose + NADH + H+ (R08536, EC 1.1.1.15)

[Classification]
* Compounds with biological roles > Carbohydrates > Monosaccharides > Ketoses

[Comment]
* Fructose (pyranose)
* D-Fructose (Fructofuranose)
* D-Fructose

[Cross-references]
* CAS: 7776-48-9
* PubChem: 4856
* ChEBI: 28120 37725
* PDB-CCD: LFR[PDBj]
* NIKKAJI: J363.054D
